MNXR109393: R05207

Reaction: leukotriene E4 + L-glutamate = leukotriene F4 + H2O
Mass and charge balanced.
Compounds:
- leukotriene E4 (MNXM162503; chebi:57462), C23H36NO5S, charge -1, SMILES CCCCC/C=C\C/C=C\C=C\C=C\[C@@H](SC[C@H]([NH3+])C(=O)[O-])[C@@H](O)CCCC(=O)[O-]
- L-glutamate (MNXM741173; chebi:29985), C5H8NO4, charge -1, SMILES [NH3+][C@@H](CCC(=O)[O-])C(=O)[O-]
- leukotriene F4 (MNXM738698; chebi:133618), C28H42N2O8S, charge -2, SMILES CCCCC/C=C\C/C=C\C=C\C=C\[C@@H](SC[C@H](NC(=O)CC[C@H]([NH3+])C(=O)[O-])C(=O)[O-])[C@@H](O)CCCC(=O)[O-]
- H2O (WATER; mnx:WATER), H2O, charge 0, SMILES [H]O[H]
EC numbers: 2.3.2.-

The same reaction in each source database:
- KEGG R05207: Leukotriene E4 + L-Glutamate <=> Leukotriene F4 + H2O
- ModelSEED rxn03523 (R05207): L-Glutamate + LTE4 = H2O + LTF4
- VMH GGT6: L-glutamate + leukotriene E4(1-) => Water + leukotriene F4
